MNXR202799: reaction in the MetaNetX namespace

Reaction: UDP + O-5''-beta-D-galactosylqueuosine(34) in tRNA(Tyr) = UDP-alpha-D-galactose + queuosine(34) in tRNA(Tyr)
Not balanced or not checked.
Compounds:
- UDP (MNXM1102128; chebi:58223), C9H11N2O12P2, charge -3, SMILES O=C1C=CN([C@@H]2O[C@H](COP(=O)([O-])OP(=O)([O-])[O-])[C@@H](O)[C@H]2O)C(=O)N1
- O-5''-beta-D-galactosylqueuosine(34) in tRNA(Tyr) (MNXM1563431; rheaG:19043)
- UDP-alpha-D-galactose (MNXM1104754; chebi:66914), C15H22N2O17P2, charge -2, SMILES O=C1C=CN([C@@H]2O[C@H](COP(=O)([O-])OP(=O)([O-])O[C@H]3O[C@H](CO)[C@H](O)[C@H](O)[C@H]3O)[C@@H](O)[C@H]2O)C(=O)N1
- queuosine(34) in tRNA(Tyr) (MNXM1563432; rheaG:19044)

The same reaction in each source database:
- Rhea 78231: queuosine(34) in tRNA(Tyr) + UDP-alpha-D-galactose = O-5''-beta-D-galactosylqueuosine(34) in tRNA(Tyr) + UDP + H(+)
